MNXR170911: reaction in the MetaNetX namespace

Reaction: (6R)-NADPHX = NADPH + H2O
Mass and charge balanced.
Compounds:
- (6R)-NADPHX (MNXM6524; chebi:64077), C21H28N7O18P3, charge -4, SMILES NC(=O)C1=CN([C@@H]2O[C@H](COP(=O)([O-])OP(=O)([O-])OC[C@H]3O[C@@H](N4C=NC5=C4N=CN=C5N)[C@H](OP(=O)([O-])[O-])[C@@H]3O)[C@@H](O)[C@H]2O)[C@H](O)CC1
- NADPH (MNXM738702; chebi:57783), C21H26N7O17P3, charge -4, SMILES NC(=O)C1=CN([C@@H]2O[C@H](COP(=O)([O-])OP(=O)([O-])OC[C@H]3O[C@@H](N4C=NC5=C4N=CN=C5N)[C@H](OP(=O)([O-])[O-])[C@@H]3O)[C@@H](O)[C@H]2O)C=CC1
- H2O (WATER; mnx:WATER), H2O, charge 0, SMILES [H]O[H]

The same reaction in each source database:
- MetaCyc RXN-20456: NADPH + H2O => (R)-NADPHX
- Rhea 57368: NADPH + H2O = (6R)-NADPHX
